Data on one enzyme class from the literature (BRENDA)
Reaction: ATP + H2O + Ag+[side 1] = ADP + phosphate + Ag+[side 2]

Natural substrates and products:
- ATP + H2O + Ag+/in -> ADP + phosphate + Ag+/out (removal of Ag+ from its site of toxic action, the gill); Oncorhynchus mykiss [Bury 1999]
- ATP + H2O + Ag+/in -> ADP + phosphate + Ag+/out (required for Ag+ resistance); Salmonella sp. [Gupta 1999]
- ATP + H2O + Ag+[side 1] -> ADP + phosphate + Ag+[side 2]; Amanita strobiliformis [Benes 2018]

Substrates and products:
- ATP + H2O + Ag+/in -> ADP + phosphate + Ag+/out; Oncorhynchus mykiss, Salmonella sp., Stutzerimonas stutzeri, Escherichia coli, Enterobacter cloacae, Proteus mirabilis, Klebsiella pneumoniae, Citrobacter freundii [Bury 1999, Gupta 1999, Haefeli 1984, Gupta 1998, Hendry 1979]

Inhibitors (-):
- mononesin, 0.01 mM, release transported Ag+ from the basolateral membrane vesicles; Oncorhynchus mykiss [Bury 1999]
- Na3VO4; Oncorhynchus mykiss [Bury 1999]

KM:
- 0.0626 mM for Ag+; Oncorhynchus mykiss [Bury 1999]

Function:
- physiological function (the enzyme is involved in the delivery of physiological Cu into organelles of endomembrane system for the biosynthesis of Cu-dependent proteins); Amanita strobiliformis [Benes 2018]
- physiological function (the enzyme supports the detoxification of Ag and Cu, which is, besides efficient transport, the prerequisite for (hyper)accumulation); Amanita strobiliformis [Benes 2018]

Expression:
- up-regulated (treatments of mycelia with Ag+ and Cu+ elevates the expression of AsCRD1 relative to the unexposed control. The average levels of AsCRD1 transcripts increase 4.5- and 8.7-fold in the presence of 5 mM Ag+ and Cu2+, respectively, and they further nearly double when the concentration of the two metals is 50 mM); Amanita strobiliformis [Benes 2018]

Localisation:
- basolateral plasma membrane; Oncorhynchus mykiss [Bury 1999]

Source tissue:
- gill; Oncorhynchus mykiss [Bury 1999]

Variants:
- D555A (AsCCC2D555A cells show full growth on the YPEG medium supplemented with 1 mM Cu2+); Amanita strobiliformis [Benes 2018]

Subunits:
- enzyme of the heavy-metal resistance efflux P-type ATPase family. The enzyme has a conserved aspartyl residues that is phosphorylated during the enzyme cycle, the ATP-binding region, the Thr-Gly-Glu-Ser phosphatase determinant, the Cys-Pro-Cys in the predicted sixth transmembrane alpha-helical region, and the His-Pro in the large aspartyl kinase domain between the phosphorylation site and the ATP binding region; Salmonella sp. [Gupta 1999]

Cloning:
- expression in Saccharomyces cerevisiae; Amanita strobiliformis [Benes 2018]
- the gene is encoded by Ag+ resistance plasmid pMG101, the plasmid is transferred by conjugation to Escherichia coli, from which it is cloned; Salmonella sp. [Gupta 1999]

Purification:
- gene is encoded by Ag+ resistance plasmid pMG101; Salmonella sp. [Gupta 1999]

Enzyme: EC 7.2.2.15: P-type Ag+ transporter.
Class: Translocases > Catalysing the translocation of inorganic cations > Linked to the hydrolysis of a nucleoside triphosphate
Synonyms: SilP, Ag+-exporting ATPase
Protein:
- Oncorhynchus mykiss, Citrobacter freundii, Enterobacter cloacae, Escherichia coli, Klebsiella pneumoniae, Proteus mirabilis [Bury 1999, Hendry 1979]
- K-12 strain J53(pMG101); Escherichia coli [Gupta 1998]
- gene is encoded by Ag+ resistance plasmid pMG101; Salmonella sp. [Gupta 1999]
- plasmid pKK1 specifies silver resistance; Stutzerimonas stutzeri [Haefeli 1984]
- A0A2S1JL61, A0A2S1JL48 (A0A2S1JL61: cf. EC 7.2.2.8; A0A2S1JL48: cf. EC 7.2.2.8); Amanita strobiliformis [Benes 2018]
Names used:
- AsCCC2; Amanita strobiliformis [Benes 2018]
- AsCRD1; Amanita strobiliformis [Benes 2018]
- P1B-1-ATPase; Amanita strobiliformis [Benes 2018]
- SilP; Salmonella sp. [Gupta 1999]

References:
[Bury 1999] Bury, N.R.; Grosell, M.; Grover, A.K.; Wood, C.M. ATP-dependent silver transport across the basolateral membrane of rainbow trout gills (1999), Toxicol. Appl. Pharmacol., 159, 1-8.
[Gupta 1999] Gupta, A.; Matsui, K.; Lo, J.F.; Silver, S. Molecular basis for resistance to silver cations in Salmonella (1999), Nature Med., 5, 183-188.
[Haefeli 1984] Haefeli, C.; Franklin, C.; Hardy, K. Plasmid-determined silver resistance in Pseudomonas stutzeri isolated from a silver mine (1984), J. Bacteriol., 158, 389-392.
[Gupta 1998] Gupta, A.; Maynes, M.; Silver, S. Effects of halides on plasmid-mediated silver resistance in Escherichia coli (1998), Appl. Environ. Microbiol., 64, 5042-5045.
[Hendry 1979] Hendry, A.T.; Stewart, I.O. Silver-resistant enterobacteriaceae from hospital patients (1979), Can. J. Microbiol., 25, 915-921.
[Benes 2018] Benes, V.; Leonhardt, T.; Sacky, J.; Kotrba, P. Two P1B-1-ATPases of Amanita strobiliformis with distinct properties in Cu/Ag transport (2018), Front. Microbiol., 9, 747.